Organism: Saccharomyces cerevisiae S288C
EC: 3.1.3.3

## Reactions catalysed
DL-O-Phosphoserine + Water => Phosphate + L-Serine

Enzyme or complex: phosphoserine phosphatase (SER2, UniProt P42941)